Levobupivacaine
Organism: Homo sapiens

Receptors in cell-cell communication lists:
- SCN10A (Sodium channel protein type 10 subunit alpha): listed by MetaLinksDB; metabolite inhibition; score 815